Organism: Desulfovibrio vulgaris Hildenborough
Source: RegPrecise 3
Regulator type: RNA regulatory element
Size: 1 genes in 1 operons
Method: comparative genomics reconstruction; positions are relative to the first gene's start codon

Regulated operons:
- COG0530. Element: AGGGGAGTAGCTAGC... at -174 (score 55.7). Genes: COG0530 (DVU2617): Sodium/calcium exchanger family protein, COG0530.

Regulon: yybP-ykoY regulon
Regulator family: RF00080
Regulog: yybP-ykoY - Desulfovibrionales
